One subsystem of Bordbar2011_TissueSpecific-Adipocyte_MetabolicNetwork (BioModels MODEL1111070000), a genome-scale metabolic model of Homo sapiens: 1 reaction and 5 genes.

- ATP + Dephospho-CoA => ADP + CoA + H+ in the cytoplasm. dephospho-CoA kinase (EC 2.7.1.24), encoded by NM_025233.4 or NM_001042531.1 or NM_001042530.1 or NM_001042529.1 or NM_001042532.1.

Genes: NM_025233.4, NM_001042531.1, NM_001042530.1, NM_001042529.1, NM_001042532.1

Subsystem: Histidine Metabolism